col4a5 (ZFIN:ZDB-GENE-030131-2281)
Organism: Danio rerio
Type: Gene Ontology causal activity model

Annotated activities:
- col4a5 acts causally upstream of or within axon extension involved in axon guidance [mutant phenotype: PMID 26451951]
- col4a5 acts causally upstream of or within basement membrane organization [mutant phenotype: PMID 26451951]
- col4a5 acts causally upstream of or within extracellular matrix organization [mutant phenotype: PMID 17982451]
- col4a5 acts causally upstream of or within axon target recognition [mutant phenotype: PMID 17982451]
- col4a5 acts causally upstream of or within retinal ganglion cell axon guidance [mutant phenotype: PMID 17982451]